Activation of inflammatory caspases

Organism: Homo sapiens
Source: Reactome R-HSA-9686114

The human genome encodes the inflammatory caspase-1 (CASP1), CASP4, CASP5, and CASP12. This Reactome module describes the assembly and functions of CASP4 and CASP5 inflammasomes.
Activation of inflammatory caspases is triggered by intracellular danger signals initiating a cascade that leads to pyroptosis, a lytic, proinflammatory form of cell death that occurs in response to infection or cellular damage (Shi J et al., 2014, 2015; Viganò E et al., 2015). CASP1 activation requires inflammasomes such as NLRP3 or NLRC4, whereas CASP4 and CASP5 are directly activated by binding cytosolic lipopolysaccharide (LPS), a key component of the outer membrane of Gram-negative bacteria, forming non-canonical inflammasomes (Shi J et al., 2014; Casson CN et al., 2015; Christgen S et al., 2020). The term “non-canonical inflammasome” was first introduced for CASP11, the murine ortholog of human CASP4 and CASP5, which mediates signaling distinct from the classical CASP1-driven inflammasome (Kayagaki N et al., 2011). Intracellular LPS activates Casp11 independently of Toll-like receptor 4 (TLR4) (Kayagaki N et al., 2013; Hagar JA et al., 2013), and Casp11, along with its human orthologs CASP4 and CASP5, functions as a direct receptor for cytosolic LPS (Shi J et al., 2014). Upon activation, inactive caspase monomers oligomerize to form dimeric structures where the protease domains of the two monomers are aligned in an anti-parallel orientation. This dimerization leads to a conformational change that exposes the catalytic site, autoproteolytically activating the caspase (reviewed by Boatright KM et al., 2003; Clark AC 2016; Ross C et al., 2022).
Activated CASP1, CASP4, CASP5 and murine Casp11 cleave the linker domain of gasdermin D (GSDMD), generating N- and C-terminal fragments (Shi J et al., 2015; Kayagaki N et al., 2015; Liu X et al., 2016). The N-terminal fragment of GSDMD oligomerizes and inserts into cellular membranes to form pores, leading to cell swelling and membrane rupture, a hallmark of pyroptosis (Liu X et al., 2016; Ding J et al., 2016; Sborgi L et al., 2016; Aglietti RA et al., 2016). Unlike CASP1, which efficiently processes pro-IL-1β and pro-IL-18 to generate their mature, biologically active forms, both CASP4 and CASP5 preferentially activate pro-IL-18 and inactivate IL-1β (Shi X et al., 2023; Exconde PM et al., 2023; Devant P et al., 2023; reviewed by Exconde PM 2024). The mature cytokines of IL-1 family are secreted through GSDMD pores, thereby amplifying the inflammatory response in mammals (Shi J et al., 2015; Kayagaki N et al., 2015; reviewed by Broz P et al., 2020; Liu X et al., 2021). CASP4- and CASP5-mediated pyroptosis can also lead to secondary activation of the NLRP3 inflammasome, further enhancing CASP1 activity (Schmid-Burgk JL et al., 2015; Baker PJ et al., 2015).
CASP5 expression is low under basal conditions but is strongly upregulated by inflammatory stimuli such as bacterial LPS and IFNγ, particularly in immune cells. In contrast, both CASP1 and CASP4 are constitutively expressed in a tissue and cell type specific manner, with high expression detected in lung, spleen, and colon, and can also be upregulated during inflammation (Lin XY et al., 2000; Feng Q et al., 2004; Eckhart L et al., 2006; Viganò E et al., 2015). In human peripheral blood mononuclear cells (PBMCs), LPS stimulation results in a >10-fold increase in CASP5 expression levels, a greater induction than that observed for CASP1 or CASP4 (Eckhart L et al., 2006). Although CASP4 and CASP5 share overlapping mechanisms, such as activation by cytosolic LPS and processing of similar substrates, their distinct expression patterns and potential differences in substrate affinity suggest non-redundant roles in innate immunity and disease-specific contexts (Ghait M et al., 2023; Cheng Y et al., 2023; Shi X et al., 2023; Exconde PM et al., 2023, 2024). CASP12 is also classified as an inflammatory caspase, though its physiological role remains poorly understood (Di Sano F et al., 2006; Salvamoser R et al., 2019).
PMID: 16317003, 35080918, 26508369, 24031018, 29177860, 26375259, 10986288, 25119034, 15498465, 26174085, 23887873, 38837391, 37993712, 26750439, 12620239, 38106412, 22002608, 33692549, 38103201, 27281216, 30154447, 25964352, 27339137, 16893518, 31690840, 26173988, 37993714, 26375003, 27383986, 32152420, 36776855, 27418190

Part of: Innate Immune System
Child pathways:
- CASP4 inflammasome assembly
- CASP5-mediated substrate cleavage
- CASP5 inflammasome assembly
- CASP4-mediated substrate cleavage

Members (sub-pathways included) (10): CALM1, CALM2, CALM3, CASP3, CASP4, CASP5, GSDMD, IL18, IL1B, SERPINB1
Shigella flexneri genes: ospC3